OptFlux repository model iNJ661m: Lysine Metabolism
Organism: Mycobacterium tuberculosis H37Rv
7 reactions and 7 genes.

reaction | equation | compartment | EC | gene rule | PMID
DHDPS: dihydrodipicolinate synthase | L-Aspartate-4-semialdehyde + Pyruvate => 2-3-Dihydrodipicolinate + 2 H2O + H | cytoplasm | - | dapA [Rv2753c] | -
DHDPRy: dihydrodipicolinate reductase NADPH | 2-3-Dihydrodipicolinate + H + Nicotinamide-adenine-dinucleotide-phosphate-reduced => Nicotinamide-adenine-dinucleotide-phosphate + 2-3-4-5-Tetrahydrodipicolinate | cytoplasm | 1.3.1.26 | dapB [Rv2773c] | -
THDPS: tetrahydrodipicolinate succinylase | H2O + Succinyl-CoA + 2-3-4-5-Tetrahydrodipicolinate => Coenzyme-A + N-Succinyl-2-L-amino-6-oxoheptanedioate | cytoplasm | 2.3.1.117 | dapD [Rv1201c] | -
SDPTA: succinyldiaminopimelate transaminase | 2-Oxoglutarate + N-Succinyl-LL-2-6-diaminoheptanedioate <=> L-Glutamate + N-Succinyl-2-L-amino-6-oxoheptanedioate | cytoplasm | 2.6.1.17 | dapC [Rv0858c] | -
SDPDS: succinyl diaminopimelate desuccinylase | H2O + N-Succinyl-LL-2-6-diaminoheptanedioate => LL-2-6-Diaminoheptanedioate + Succinate | cytoplasm | 3.5.1.18 | dapE [Rv1202] | -
DAPE: diaminopimelate epimerase | LL-2-6-Diaminoheptanedioate <=> meso-2-6-Diaminoheptanedioate | cytoplasm | 5.1.1.7 | dapF [Rv2726c] | -
DAPDC: diaminopimelate decarboxylase | meso-2-6-Diaminoheptanedioate + H => CO2 + L-Lysine | cytoplasm | 4.1.1.20 | lysA [Rv1293] | -